UDP-N-acetyl-alpha-D-glucosamine biosynthesis in Gloeobacter violaceus (strain ATCC 29082 / PCC 7421)

Class: Nucleotide-sugar biosynthesis

Sub-pathway: N-acetyl-alpha-D-glucosamine 1-phosphate from alpha-D-glucosamine 6-phosphate (route II)
Step 2 of 2: Bifunctional protein GlmU, gene glmU (glr0443), UniProt Q7NNG8, EC 2.7.7.23, 2.3.1.157
  alpha-D-glucosamine 1-phosphate + acetyl-CoA = N-acetyl-alpha-D-glucosamine 1-phosphate + CoA + H(+) [RHEA:13725]
  N-acetyl-alpha-D-glucosamine 1-phosphate + UTP + H(+) = UDP-N-acetyl-alpha-D-glucosamine + diphosphate [RHEA:13509]
  Cofactors: Mg(2+)
  Location: Cytoplasm
  Function: Catalyzes the last two sequential reactions in the de novo biosynthetic pathway for UDP-N-acetylglucosamine (UDP-GlcNAc). The C-terminal domain catalyzes the transfer of acetyl group from acetyl coenzyme A to glucosamine-1-phosphate (GlcN-1-P) to produce N-acetylglucosamine-1-phosphate (GlcNAc-1-P), which is converted into UDP-GlcNAc by the transfer of uridine 5-monophosphate (from uridine 5-triphosphate), a reaction catalyzed by the N-terminal domain.
  Evidence for the pathway: by sequence model

Sub-pathway: UDP-N-acetyl-alpha-D-glucosamine from N-acetyl-alpha-D-glucosamine 1-phosphate
Step 1 of 1: Bifunctional protein GlmU, gene glmU (glr0443), UniProt Q7NNG8, EC 2.7.7.23, 2.3.1.157
  alpha-D-glucosamine 1-phosphate + acetyl-CoA = N-acetyl-alpha-D-glucosamine 1-phosphate + CoA + H(+) [RHEA:13725]
  N-acetyl-alpha-D-glucosamine 1-phosphate + UTP + H(+) = UDP-N-acetyl-alpha-D-glucosamine + diphosphate [RHEA:13509]
  Cofactors: Mg(2+)
  Location: Cytoplasm
  Function: Catalyzes the last two sequential reactions in the de novo biosynthetic pathway for UDP-N-acetylglucosamine (UDP-GlcNAc). The C-terminal domain catalyzes the transfer of acetyl group from acetyl coenzyme A to glucosamine-1-phosphate (GlcN-1-P) to produce N-acetylglucosamine-1-phosphate (GlcNAc-1-P), which is converted into UDP-GlcNAc by the transfer of uridine 5-monophosphate (from uridine 5-triphosphate), a reaction catalyzed by the N-terminal domain.
  Evidence for the pathway: by sequence model
